Reaction: H2O + O-Acetyl-L-serine <-> Pyruvate + NH3 + Acetate (SABIO-RK)

Entamoeba histolytica: methionine gamma-lyase (EC 4.4.1.11).
  - H2O + O-Acetyl-L-serine => Pyruvate + NH3 + Acetate; recombinant; pH 6.8, 36 °C; Km(O-Acetyl-L-serine) 0.00089 ± 0.00023 M, Vmax 1.417e-06 ± 8.333e-07 mol s^-1 g^-1, concentration(O-Acetyl-L-serine) 0.0002 to 0.01 M